Defective MAT1A causes MATD

Organism: Homo sapiens
Source: Reactome R-HSA-5579024

S-adenosylmethionine (AdoMet, SAM) is an important methyl donor in most transmethylation reactions. S-adenosylmethionine synthase isoform type-1 (MAT1A) catalyses the formation of AdoMet from methionine and ATP. Defects in MAT1A can cause methionine adenosyltransferase deficiency (MATD; MIM:250850), an inborn error of metabolism resulting in hypermethioninemia. In this condition, methionine accumulates because its conversion to AdoMet is impaired (Furujo et al. 2012, Mudd 2011).
PMID: 22951388, 21308989

Parent pathway: Metabolic disorders of biological oxidation enzymes

Steps:

1. Defective MAT1A does not transfer Ado from ATP to L-Met
Failed reaction: it does not take place, and no products form. Normal inputs: L-methionine + H2O + ATP
Compartment: cytosol
Defective catalyst: MAT1A mutant multimers, lacking its normal methionine adenosyltransferase activity (EC 2.5.1.6)
S-adenosylmethionine (AdoMet, SAM) is an important methyl donor in most transmethylation reactions. S-adenosylmethionine synthase isoform type-1 (MAT1A) catalyses the formation of AdoMet from methionine and ATP. Defects in MAT1A can cause methionine adenosyltransferase deficiency (MATD; MIM:250850), an inborn error of metabolism resulting in hypermethioninemia. In this condition, methionine accumulates because its conversion to AdoMet is impaired. Frameshift mutations causing complete loss of MAT1A function are K181Vfs*5, H277Afs*75 and V348Gfs*3 (Hazelwood et al. 1998, Chamberlin et al. 1996).
Where:
  L-methionine = L-methionine zwitterion
  MAT1A mutant multimers = any of MAT1A mutants:K+:2Mg2+ tetramer, MAT1A mutants:K+:2Mg2+ dimer
  MAT1A mutants:K+:2Mg2+ tetramer = complex of 4 MAT1A mutants:K+:2Mg2+
  MAT1A mutants:K+:2Mg2+ = complex of 2 Mg2+, MAT1A mutants, K+
  MAT1A mutants = any of MAT1A H277Afs*75, MAT1A K181Vfs*5, MAT1A V348Gfs*3
  MAT1A H277Afs*75: with Replacement of residues 277 to 350 by AWWWGLLWEGLHQGRPLSCICCPLGGQVSGESRALPESACPGFLCHWCGRAAVHFHLHLRNLSEDRARAAGCGA
  MAT1A K181Vfs*5: with Replacement of residues 181 to 184 by VRLR
  MAT1A V348Gfs*3: with Replacement of residues 348 to 349 by GA
  MAT1A mutants:K+:2Mg2+ dimer = complex of 2 MAT1A mutants:K+:2Mg2+
PMID: 8770875, 9482646

Genes (1): MAT1A